NTP42
Type: synthetic organic

Targets:
TP receptor [TBXA2R] (antagonist, selective; pIC50 7.2; human)
TP receptor [TBXA2R] (antagonist, selective; pIC50 8.1; human)